A KEGG ortholog group

## Diseases
* Primary microcephaly (H00269)

## Functional classification
* KEGG Orthology (KO) > Brite Hierarchies > Protein families: signaling and cellular processes > Transporters
* Transporters > Other transporters > Electrochemical potential-driven transporters

The ortholog described above: sodium-dependent lysophosphatidylcholine symporter 1
KEGG ortholog K23894
Symbol: MFSD2A

## Genes in model organisms
* Homo sapiens (human): MFSD2A
* Mus musculus (house mouse): Mfsd2a
* Rattus norvegicus (rat): Mfsd2a
* Danio rerio (zebrafish): mfsd2ab, mfsd2aa, 570014, mfsd2al1, mfsd2al2

## Cross-references
* GO: 0051978
* TC: 2.A.2.3.8

## References
* Guemez-Gamboa A et al. Inactivating mutations in MFSD2A, required for omega-3 fatty acid transport in brain, cause a lethal microcephaly syndrome. Nat Genet 47:809-13 (2015) doi:10.1038/ng.3311
